Fas:FasL interactions
γδ T Cells and dendritic cells in refractory Lyme arthritis. Ali Divan, et al. J Leukoc Biol. 2015 Apr;97(4):653-663. PMC4763954, F1

(A) Death signaling pathway initiated by Fas:FasL binding in a DC. FADD binds the cytoplasmic domain of Fas and recruits caspase-8 (Casp-8) to activate RIP1 and initiate apoptosis. (B) Alternative Fas:FasL signaling pathways are controlled by c-FLIP, which inhibits signaling from the death-inducing FADD/caspase-8 complex and diverts the signals toward MAPK pathways (AKT, JNK, Wnt), the NF-κB pathway, or ERK pathways, resulting in survival, cytokine production, and/or proliferation. These pathways are not mutually exclusive.

Automatic matches of the figure's words to Homo sapiens gene names (unchecked): FAS, FADD, TRAF1
